EC 4.2.3.193: (12E)-labda-8(17),12,14-triene synthase (BRENDA)

Yamada, Y.; Komatsu, M.; Ikeda, H. Chemical diversity of labdane-type bicyclic diterpene biosynthesis in Actinomycetales microorganisms (2016), J. Antibiot., 69, 515-523 .
Organisms: Streptomyces cyslabdanicus
Protein: cldD (A0A0H5BN57)
Natural substrates and products: (+)-copalyl diphosphate -> labda-8(17),12,14-triene + diphosphate; labda-7,13-dienyl diphosphate -> labda-7,12,14-triene + diphosphate; the ionization of (+)-copalyl diphosphate or labda-7,13-dienyl diphosphate is initiated by the removal of diphosphate, and the resultant cation is then quenched by the deprotonation at H-12
Function: physiological function (in an engineered Streptomyces host, labda-8(17),13(16),14-triene is generated by coexpression of SCLAV_p0491 and diterpene synthase CldB)
Cloning: expression in Escherichia coli and in an engineered Streptomyces host.Recombinant SCLAV_p0490 forms insoluble proteins
Names used: CldD; labdatriene synthase